Relations of Homo sapiens ANPEP in PathBank, through Pathway Commons
The pairs below are inferred automatically from reactions and complexes. Any citations are for those, not for the pair itself.

ANPEP catalyses a step that precedes the step catalysed by ALAS1 [PMID 2095458]; GNMT [PMID 10843803, 11810299, 12675513]; SHMT1 [PMID 8505317, 8611185, 9038835, 12675513].